MNXR116054: methionine--tRNA ligase

Reaction: diphosphate (MNXM11) + AMP (MNXM728294) + an L-methionyl-[elongator tRNAMet] (MNXM731227) = ATP (MNXM3) + L-methionine (MNXM738804) + elongator tRNAMet (MNXM90882)
Not balanced or not checked.
Compounds:
- diphosphate (MNXM11; chebi:33019), HO7P2, charge -3, SMILES [H]OP(=O)([O-])OP(=O)([O-])[O-]
- AMP (MNXM728294; chebi:456215), C10H12N5O7P, charge -2, SMILES NC1=NC=NC2=C1N=CN2[C@@H]1O[C@H](COP(=O)([O-])[O-])[C@@H](O)[C@H]1O
- an L-methionyl-[elongator tRNAMet] (MNXM731227; metacycM:Charged-MET-tRNAs), C33H44N12O22P3S*, charge -2, SMILES [*]OP(=O)([O-])OC[C@H]1O[C@@H](N2C=CC(N)=NC2=O)[C@H](O)[C@@H]1OP(=O)([O-])OC[C@H]1O[C@@H](N2C=CC(N)=NC2=O)[C@H](O)[C@@H]1OP(=O)([O-])OC[C@H]1O[C@@H](N2C=NC3=C(N)N=CN=C32)[C@H](OC(=O)[C@@H]([NH3+])CCSC)[C@@H]1O
- ATP (MNXM3; chebi:30616), C10H12N5O13P3, charge -4, SMILES NC1=NC=NC2=C1N=CN2[C@@H]1O[C@H](COP(=O)([O-])OP(=O)([O-])OP(=O)([O-])[O-])[C@@H](O)[C@H]1O
- L-methionine (MNXM738804; chebi:57844), C5H11NO2S, charge 0, SMILES CSCC[C@H]([NH3+])C(=O)[O-]
- elongator tRNAMet (MNXM90882; metacycM:Elongation-tRNAMet), C28H34N11O21P3*, charge -3, SMILES [*]OP(=O)([O-])OC[C@H]1O[C@@H](N2C=CC(N)=NC2=O)[C@H](O)[C@@H]1OP(=O)([O-])OC[C@H]1O[C@@H](N2C=CC(N)=NC2=O)[C@H](O)[C@@H]1OP(=O)([O-])OC[C@H]1O[C@@H](N2C=NC3=C(N)N=CN=C32)[C@H](O)[C@@H]1O
EC numbers: 6.1.1.10 (methionine--tRNA ligase)

The same reaction in each source database:
- MetaCyc METHIONINE--TRNA-LIGASE-RXN: elongator tRNAMet + L-methionine + ATP => an L-methionyl-[elongator tRNAMet] + diphosphate + AMP
